# dsbC-recJ-prfB

Organism: Escherichia coli K-12 MG1655
Source: RegulonDB 14.5
Location: 3033657-3039743, reverse strand
Promoter sequences: the transcription start is the capital letter

Genes in order:
1. xerD (b2894): site-specific recombinase
2. dsbC (b2893): protein disulfide isomerase DsbC
3. recJ (b2892): ssDNA-specific exonuclease RecJ
4. prfB (b2891): peptide chain release factor RF2
5. lysS (b2890): lysine—tRNA ligase

Transcription units:
- dsbC, recJ, prfB, from promoter dsbCp2 (sigma24), start -811 from dsbC, sequence ggaaaaaaatctggctgaaaatacgttgaacgcttaccgtcgcgatctgtcaatgatggtGgagtggttgcatcaccgcgg. Weak evidence, PMID 16336047, 31964733.
- xerD. Weak evidence.
- xerD, dsbC, recJ, from promoter xerDp (sigma70), start -108 from xerD, sequence ttctgccgccatttcggtgtaacaggtgctggaaccgtaaaaaagacccatattcataacGtaagcttctcgattctgctg. Weak evidence, PMID 16818608.
- dsbC, from promoter dsbCp (sigma24), start -12 from dsbC, sequence accgagcgtctgcggcaacttcatcaacagcatcacccgcgggcgtgatgtctgaaaagaAcgggaagatttatgaagaaa; activated by CpxR-phosphorylated. Unrated evidence.
- xerD, dsbC, recJ, from promoter xerDp2 (sigma32), start -108 from xerD, sequence ttctgccgccatttcggtgtaacaggtgctggaaccgtaaaaaagacccatattcataacGtaagcttctcgattctgctg. Weak evidence, PMID 16818608.
- prfB, lysS; repressed by ppGpp. Unrated evidence, PMID 2183178, 2456575.
